Curated chemical-gene interactions, Comparative Toxicogenomics Database (part 11 of 13)
Organism: Mus musculus

- the compound results in decreased glutathione biosynthetic process, in Testis (PMID 31682803)
- [the compound results in decreased glutathione biosynthetic process] which results in decreased abundance of Glutathione, in Testis (PMID 31682803)
- Acrylamide promotes the reaction [[the compound affects glutathione metabolic process] which results in decreased abundance of Acrylamide], in Liver (PMID 34896238)
- Sodium Selenite promotes the reaction [[the compound co-treated with Dietary Fats] results in increased glutathione metabolic process], in Liver (PMID 26522834)
- the compound affects glutathione metabolic process, in Liver (PMID 34896238)
- [the compound affects glutathione metabolic process] which results in decreased abundance of Glutathione, in Liver (PMID 34896238)
- [the compound co-treated with Dietary Fats] results in increased glutathione metabolic process, in Liver (PMID 26522834)
- [the compound co-treated with Particulate Matter] affects glutathione metabolic process, in Lung (PMID 23147376)
- [the compound co-treated with Vehicle Emissions] affects glutathione metabolic process, in Lung (PMID 23147376)
- Acrylamide promotes the reaction [the compound results in decreased glutathione peroxidase activity], in Liver (PMID 34896238)
- Diethylhexyl Phthalate promotes the reaction [[the compound co-treated with Dietary Fats co-treated with Dietary Sugars] results in decreased glutathione peroxidase activity], in Brain (PMID 32303808)
- Diethylhexyl Phthalate promotes the reaction [[the compound co-treated with Dietary Fats] results in decreased glutathione peroxidase activity], in Liver (PMID 33484791)
- puerarin inhibits the reaction [the compound results in decreased glutathione peroxidase activity], in Hippocampus (PMID 26511841)
- puerarin inhibits the reaction [the compound results in decreased glutathione peroxidase activity], in Cerebral Cortex (PMID 26511841)
- scutellarin inhibits the reaction [[the compound co-treated with Dietary Fats] results in decreased glutathione peroxidase activity], in Heart (PMID 34610774)
- [the compound co-treated with Dietary Fats co-treated with Dietary Sugars] results in decreased glutathione peroxidase activity, in Brain (PMID 32303808)
- [the compound co-treated with Dietary Fats] results in decreased glutathione peroxidase activity, in Heart (PMID 34610774)
- [the compound co-treated with Dietary Fats] results in decreased glutathione peroxidase activity, in Liver (PMID 33484791)
- the compound results in decreased glutathione peroxidase activity, in Liver (PMID 34896238)
- the compound results in decreased glutathione peroxidase activity, in Hippocampus (PMID 26511841)
- the compound results in decreased glutathione peroxidase activity, in Cerebral Cortex (PMID 26511841)
- scutellarin inhibits the reaction [[the compound co-treated with Dietary Fats] results in decreased glutathione transferase activity], in Heart (PMID 34610774)
- [the compound co-treated with Dietary Fats] results in decreased glutathione transferase activity, in Heart (PMID 34610774)
- Diethylhexyl Phthalate promotes the reaction [[[the compound co-treated with Dietary Fats] results in increased glycogen metabolic process] which results in decreased abundance of Glycogen], in Liver (PMID 33484791)
- the compound affects glycogen metabolic process, in Liver (PMID 34896238)
- [the compound affects glycogen metabolic process] which results in decreased abundance of Glycogen, in Liver (PMID 34896238)
- [the compound co-treated with Acrylamide] affects glycogen metabolic process, in Liver (PMID 34896238)
- [[the compound co-treated with Acrylamide] affects glycogen metabolic process] which results in decreased abundance of Glycogen, in Liver (PMID 34896238)
- [the compound co-treated with Dietary Fats] results in increased glycogen metabolic process, in Liver (PMID 33484791)
- [[the compound co-treated with Dietary Fats] results in increased glycogen metabolic process] which results in decreased abundance of Glycogen, in Liver (PMID 33484791)
- [the compound co-treated with SIRT1 protein] results in decreased histone H3-K9 acetylation, in Aorta (PMID 21778425)
- [the compound co-treated with Dietary Fats] results in increased histone H4-K16 deacetylation, in Liver (PMID 29127188)
- Dichloroacetic Acid inhibits the reaction [[the compound affects histone modification] which results in increased peptidyl-lysine modification], in Kidney Cortex (PMID 39922521)
- Oxamic Acid inhibits the reaction [[the compound affects histone modification] which results in increased peptidyl-lysine modification], in Kidney Cortex (PMID 39922521)
- the compound affects histone modification, in Kidney Cortex (PMID 39922521)
- [the compound affects histone modification] which results in increased peptidyl-lysine modification, in Kidney Cortex (PMID 39922521)
- [Dietary Fats co-treated with the compound] results in decreased host-mediated regulation of intestinal microbiota composition, in Cecum (PMID 29382564)
- EPHX2 gene mutant form inhibits the reaction [the compound results in increased icosanoid metabolic process], in Kidney (PMID 21832210)
- the compound results in increased icosanoid metabolic process, in Kidney (PMID 21832210)
- [Dietary Sugars co-treated with Dietary Fats co-treated with the compound] results in increased inflammatory response, in Liver (PMID 31743741)
- perilla seed oil inhibits the reaction [[Dietary Sugars co-treated with Dietary Fats co-treated with the compound] results in increased inflammatory response], in Liver (PMID 31743741)
- [the compound co-treated with Dietary Fats] results in increased inflammatory response, in Liver (PMID 32410268)
- [the compound co-treated with Dietary Fats] results in increased inflammatory response, in Heart (PMID 34610774)
- Diethylhexyl Phthalate promotes the reaction [the compound results in decreased insulin metabolic process], in Blood, Serum (PMID 31606821)
- the compound affects insulin metabolic process, in Insulin-Secreting Cells (PMID 24781736)
- [the compound co-treated with NQO1 protein mutant form] affects insulin metabolic process, in Pancreas, Insulin-Secreting Cells (PMID 23458895)
- [the compound co-treated with NQO1 protein mutant form] affects insulin metabolic process, in Plasma (PMID 23458895)
- the compound results in decreased insulin metabolic process, in Blood, Serum (PMID 31606821)
- [Dietary Fats co-treated with the compound] results in increased insulin processing, in Serum (PMID 33812996)
- NUS1 protein inhibits the reaction [[Dietary Fats co-treated with the compound] results in increased insulin processing], in Serum (PMID 33812996)
- puerarin inhibits the reaction [the compound results in decreased insulin receptor signaling pathway], in Pancreas (PMID 23927877)
- the compound results in decreased insulin receptor signaling pathway, in Pancreas (PMID 23927877)
- Resveratrol inhibits the reaction [the compound results in decreased iron ion homeostasis], in Eye, Retina (PMID 39719253)
- SIRT1 protein inhibits the reaction [Resveratrol inhibits the reaction [the compound results in decreased iron ion homeostasis]], in Eye, Retina (PMID 39719253)
- the compound results in decreased iron ion homeostasis, in Eye, Retina (PMID 39719253)
- Dichloroacetic Acid inhibits the reaction [[the compound affects lactate metabolic process] which results in increased abundance of Lactic Acid], in Plasma (PMID 39922521)
- Oxamic Acid inhibits the reaction [[the compound affects lactate metabolic process] which results in increased abundance of Lactic Acid], in Plasma (PMID 39922521)
- the compound affects lactate metabolic process, in Plasma (PMID 39922521)
- the compound affects lactate metabolic process, in Kidney Cortex (PMID 39922521)
- [the compound affects lactate metabolic process] which results in increased abundance of Lactic Acid, in Plasma (PMID 39922521)
- [the compound affects lactate metabolic process] which results in increased abundance of Lactic Acid, in Kidney Cortex (PMID 39922521)
- [Acrylamide co-treated with the compound] results in increased L-aspartate:2-oxoglutarate aminotransferase activity, in Serum (PMID 34896238)
- Chlorpyrifos promotes the reaction [the compound results in increased L-aspartate:2-oxoglutarate aminotransferase activity], in Plasma (PMID 33524429)
- the compound results in increased L-aspartate:2-oxoglutarate aminotransferase activity, in Serum (PMID 34896238)
- the compound results in increased L-aspartate:2-oxoglutarate aminotransferase activity, in Plasma (PMID 33524429)
- Alendronate inhibits the reaction [the compound results in decreased learning] (PMID 30481507)
- Donepezil inhibits the reaction [the compound results in decreased learning] (PMID 30481507)
- the compound results in decreased learning (PMID 30481507)
- the compound results in decreased learning, in Brain (PMID 30120923)
- Acrylamide promotes the reaction [the compound results in increased leukocyte migration involved in inflammatory response], in Liver (PMID 34896238)
- scutellarin inhibits the reaction [[the compound co-treated with Dietary Fats] results in increased leukocyte migration involved in inflammatory response], in Heart (PMID 34610774)
- [the compound co-treated with Dextran Sulfate] results in increased leukocyte migration involved in inflammatory response, in Colon (PMID 34964214)
- [the compound co-treated with Dietary Fats] results in increased leukocyte migration involved in inflammatory response, in Heart (PMID 34610774)
- the compound results in increased leukocyte migration involved in inflammatory response, in Liver (PMID 34896238)
- the compound results in increased leukocyte migration involved in inflammatory response, in Colon (PMID 34964214)
- Ascorbic Acid inhibits the reaction [the compound results in increased lipid catabolic process], in Cerebral Cortex (PMID 28259689)
- Ascorbic Acid inhibits the reaction [the compound results in increased lipid catabolic process], in Hippocampus (PMID 28259689)
- [Dietary Fats co-treated with the compound] results in increased lipid catabolic process, in Liver (PMID 27769711)
- Diethylhexyl Phthalate promotes the reaction [[[the compound co-treated with Dietary Fats] affects lipid catabolic process] which results in increased abundance of Malondialdehyde], in Liver (PMID 33484791)
- esculetin inhibits the reaction [[Dietary Fats co-treated with the compound] results in increased lipid catabolic process], in Liver (PMID 27769711)
- FeCl tetrakis-2-(triethyleneglycolmonomethylether)pyridylporphyrin inhibits the reaction [[the compound results in increased lipid catabolic process] which results in increased abundance of Malondialdehyde], in Pancreas (PMID 12477967)
- Genistein inhibits the reaction [the compound results in increased lipid catabolic process], in Cerebral Cortex (PMID 28259689)
- Genistein inhibits the reaction [the compound results in increased lipid catabolic process], in Hippocampus (PMID 28259689)
- Metformin inhibits the reaction [the compound results in increased lipid catabolic process], in Cerebral Cortex (PMID 28259689)
- Metformin inhibits the reaction [the compound results in increased lipid catabolic process], in Hippocampus (PMID 28259689)
- PQQ Cofactor inhibits the reaction [the compound results in increased lipid catabolic process] (PMID 26343954)
- Quercetin inhibits the reaction [the compound results in increased lipid catabolic process], in Embryo, Mammalian, Neural Tube (PMID 26887929)
- rhodioloside inhibits the reaction [[the compound results in increased lipid catabolic process] which results in increased abundance of Malondialdehyde], in Testis (PMID 31682803)
- [the compound co-treated with Dietary Fats] affects lipid catabolic process, in Liver (PMID 33484791)
- [[the compound co-treated with Dietary Fats] affects lipid catabolic process] which results in increased abundance of Malondialdehyde, in Liver (PMID 33484791)
- the compound inhibits the reaction [Cisplatin results in increased lipid catabolic process], in Kidney (PMID 25665769)
- the compound results in increased lipid catabolic process, in Pancreas (PMID 12477967)
- the compound results in increased lipid catabolic process (PMID 26343954)
- the compound results in increased lipid catabolic process, in Testis (PMID 31682803)
- the compound results in increased lipid catabolic process, in Aorta (PMID 29059224)
- the compound results in increased lipid catabolic process, in Embryo, Mammalian, Neural Tube (PMID 26887929)
- the compound results in increased lipid catabolic process, in Cerebral Cortex (PMID 28259689)
- the compound results in increased lipid catabolic process, in Hippocampus (PMID 28259689, 30481507)
- the compound results in increased lipid catabolic process, in Brain (PMID 30120923)
- the compound results in increased lipid catabolic process, in Frontal Lobe (PMID 30481507)
- [the compound results in increased lipid catabolic process] which results in increased abundance of Malondialdehyde, in Pancreas (PMID 12477967)
- [the compound results in increased lipid catabolic process] which results in increased abundance of Malondialdehyde, in Testis (PMID 31682803)
- Acrylamide promotes the reaction [the compound results in increased lipid droplet formation], in Liver (PMID 34896238)
- [Dietary Fats co-treated with the compound] results in increased lipid droplet formation, in Liver (PMID 30129056, 33812996, 36933875)
- [Dietary Sugars co-treated with Dietary Fats co-treated with the compound] results in increased lipid droplet formation, in Liver (PMID 31743741)
- [Dietary Sugars co-treated with Dietary Fats co-treated with the compound] results in increased lipid droplet formation, in Muscle, Skeletal (PMID 31743741)
- empagliflozin inhibits the reaction [[Dietary Fats co-treated with the compound] results in increased lipid droplet formation], in Liver (PMID 36933875)
- Metformin inhibits the reaction [[the compound co-treated with Dietary Fats] results in increased lipid droplet formation], in Adipose Tissue, Brown, Adipocytes (PMID 37337224)
- Metformin inhibits the reaction [[the compound co-treated with Dietary Fats] results in increased lipid droplet formation], in Epididymis, Adipose Tissue, White, Adipocytes (PMID 37337224)
- nuciferine inhibits the reaction [[Dietary Fats co-treated with the compound] results in increased lipid droplet formation], in Liver (PMID 30129056)
- NUS1 protein inhibits the reaction [[Dietary Fats co-treated with the compound] results in increased lipid droplet formation], in Liver (PMID 33812996)
- omaveloxolone analog inhibits the reaction [[the compound co-treated with Dietary Fats] results in increased lipid droplet formation], in Hepatocytes (PMID 32410268)
- perilla seed oil inhibits the reaction [[Dietary Sugars co-treated with Dietary Fats co-treated with the compound] results in increased lipid droplet formation], in Liver (PMID 31743741)
- perilla seed oil inhibits the reaction [[Dietary Sugars co-treated with Dietary Fats co-treated with the compound] results in increased lipid droplet formation], in Muscle, Skeletal (PMID 31743741)
- salvianolic acid A affects the reaction [[the compound co-treated with [APOE protein affects the susceptibility to Dietary Fats]] affects lipid droplet formation], in Hepatocytes (PMID 39047806)
- [the compound co-treated with [APOE protein affects the susceptibility to Dietary Fats]] affects lipid droplet formation, in Hepatocytes (PMID 39047806)
- [the compound co-treated with Dietary Fats] results in increased lipid droplet formation, in Hepatocytes (PMID 32410268)
- [the compound co-treated with Dietary Fats] results in increased lipid droplet formation, in Adipose Tissue, Brown, Adipocytes (PMID 37337224)
- [the compound co-treated with Dietary Fats] results in increased lipid droplet formation, in Epididymis, Adipose Tissue, White, Adipocytes (PMID 37337224)
- the compound results in increased lipid droplet formation, in Liver (PMID 34896238)
- tianhuang inhibits the reaction [[the compound co-treated with Dietary Fats] results in increased lipid droplet formation], in Adipose Tissue, Brown, Adipocytes (PMID 37337224)
- tianhuang inhibits the reaction [[the compound co-treated with Dietary Fats] results in increased lipid droplet formation], in Epididymis, Adipose Tissue, White, Adipocytes (PMID 37337224)
- [1-Deoxynojirimycin co-treated with Polysaccharides] inhibits the reaction [[Dietary Fats co-treated with the compound] results in increased lipid oxidation], in Liver (PMID 25446853)
- bafilomycin A1 inhibits the reaction [Resveratrol inhibits the reaction [the compound results in increased lipid oxidation]], in Heart (PMID 24889822)
- bafilomycin A1 inhibits the reaction [Resveratrol inhibits the reaction [[the compound results in increased lipid oxidation] which results in increased abundance of 8-epi-prostaglandin F2alpha]], in Heart (PMID 24889822)
- bafilomycin A1 inhibits the reaction [Resveratrol inhibits the reaction [[the compound results in increased lipid oxidation] which results in increased abundance of Malondialdehyde]], in Heart (PMID 24889822)
- decursin inhibits the reaction [[the compound results in increased lipid oxidation] which results in increased abundance of Malondialdehyde], in Sciatic Nerve (PMID 39299373)
- decursin inhibits the reaction [[the compound results in increased lipid oxidation] which results in increased abundance of Malondialdehyde], in Ganglia, Spinal (PMID 39299373)
- decursin inhibits the reaction [[the compound results in increased lipid oxidation] which results in increased abundance of Malondialdehyde], in Spinal Cord (PMID 39299373)
- [Dietary Fats co-treated with the compound] results in increased lipid oxidation, in Liver (PMID 25446853)
- [Dietary Fats co-treated with the compound] results in increased lipid oxidation, in Kidney (PMID 29988851)
- [[Dietary Fats co-treated with the compound] results in increased lipid oxidation] which results in increased abundance of Thiobarbituric Acid Reactive Substances, in Kidney (PMID 29988851)
- EPHX2 gene mutant form inhibits the reaction [[the compound results in increased lipid oxidation] which results in increased abundance of Thiobarbituric Acid Reactive Substances], in Kidney (PMID 21832210)
- Glucagon analog inhibits the reaction [[Dietary Fats co-treated with the compound] results in increased lipid oxidation], in Kidney (PMID 29988851)
- Glucagon analog inhibits the reaction [[[Dietary Fats co-treated with the compound] results in increased lipid oxidation] which results in increased abundance of Thiobarbituric Acid Reactive Substances], in Kidney (PMID 29988851)
- Resveratrol inhibits the reaction [the compound results in increased lipid oxidation], in Heart (PMID 24889822)
- Resveratrol inhibits the reaction [[the compound results in increased lipid oxidation] which results in increased abundance of 8-epi-prostaglandin F2alpha], in Heart (PMID 24889822)
- Resveratrol inhibits the reaction [[the compound results in increased lipid oxidation] which results in increased abundance of Malondialdehyde], in Heart (PMID 24889822)
- Sodium Selenite promotes the reaction [[the compound co-treated with Dietary Fats] results in increased lipid oxidation], in Liver (PMID 26522834)
- Sodium Selenite promotes the reaction [[[the compound co-treated with Dietary Fats] results in increased lipid oxidation] which results in increased abundance of Malondialdehyde], in Liver (PMID 26522834)
- [the compound co-treated with Dietary Fats] results in increased lipid oxidation, in Liver (PMID 26522834)
- [[the compound co-treated with Dietary Fats] results in increased lipid oxidation] which results in increased abundance of Malondialdehyde, in Liver (PMID 26522834)
- the compound results in increased lipid oxidation, in Heart (PMID 24889822)
- the compound results in increased lipid oxidation, in Kidney (PMID 21832210)
- the compound results in increased lipid oxidation, in Sciatic Nerve (PMID 39299373)
- the compound results in increased lipid oxidation, in Ganglia, Spinal (PMID 39299373)
- the compound results in increased lipid oxidation, in Spinal Cord (PMID 39299373)
- [the compound results in increased lipid oxidation] which results in increased abundance of 8-epi-prostaglandin F2alpha, in Heart (PMID 24889822)
- [the compound results in increased lipid oxidation] which results in increased abundance of Malondialdehyde, in Heart (PMID 24889822)
- [the compound results in increased lipid oxidation] which results in increased abundance of Malondialdehyde, in Sciatic Nerve (PMID 39299373)
- [the compound results in increased lipid oxidation] which results in increased abundance of Malondialdehyde, in Ganglia, Spinal (PMID 39299373)
- [the compound results in increased lipid oxidation] which results in increased abundance of Malondialdehyde, in Spinal Cord (PMID 39299373)
- [the compound results in increased lipid oxidation] which results in increased abundance of Thiobarbituric Acid Reactive Substances, in Kidney (PMID 21832210)
- the compound affects lipopolysaccharide biosynthetic process, in Plasma (PMID 34964214)
- [the compound affects lipopolysaccharide biosynthetic process] which results in increased abundance of Lipopolysaccharides, in Plasma (PMID 34964214)
- [the compound co-treated with Dextran Sulfate] affects lipopolysaccharide biosynthetic process, in Plasma (PMID 34964214)
- [[the compound co-treated with Dextran Sulfate] affects lipopolysaccharide biosynthetic process] which results in increased abundance of Lipopolysaccharides, in Plasma (PMID 34964214)
- arachidonyl-2-chloroethylamide inhibits the reaction [the compound results in decreased long-term memory] (PMID 30607903)
- the compound results in decreased long-term memory (PMID 30607903)
- AM6545 inhibits the reaction [the compound results in increased macrophage migration], in Kidney Glomerulus, Macrophages (PMID 30184259)
- AM6545 promotes the reaction [Perindopril inhibits the reaction [the compound results in increased macrophage migration]], in Kidney Glomerulus, Macrophages (PMID 30184259)
- Perindopril inhibits the reaction [the compound results in increased macrophage migration], in Kidney Glomerulus, Macrophages (PMID 30184259)
- Perindopril promotes the reaction [AM6545 inhibits the reaction [the compound results in increased macrophage migration]], in Kidney Glomerulus, Macrophages (PMID 30184259)
- the compound results in increased macrophage migration, in Kidney Glomerulus, Macrophages (PMID 30184259)
- Clomiphene inhibits the reaction [the compound results in decreased male gonad development], in Testis, Seminiferous Tubules (PMID 31682803)
- rhodioloside inhibits the reaction [[the compound results in decreased male gonad development] which results in increased vacuole organization], in Testis, Seminiferous Tubules (PMID 31682803)
- the compound results in decreased male gonad development, in Testis, Spermatogonia (PMID 31682803)
- the compound results in decreased male gonad development, in Testis, Spermatocytes (PMID 31682803)
- the compound results in decreased male gonad development, in Testis, Spermatids (PMID 31682803)
- [the compound results in decreased male gonad development] which results in increased vacuole organization, in Testis, Seminiferous Tubules (PMID 31682803)
- the compound results in increased MAPK cascade, in Kidney (PMID 21381899)
- Telmisartan inhibits the reaction [the compound results in increased MAPK cascade], in Kidney (PMID 21381899)
- Edaravone inhibits the reaction [the compound results in increased membrane lipid catabolic process], in Pancreas (PMID 18291360)
- Pioglitazone inhibits the reaction [the compound results in increased membrane lipid catabolic process], in Brain (PMID 29606029)
- the compound results in increased membrane lipid catabolic process, in Pancreas (PMID 18291360)
- the compound results in increased membrane lipid catabolic process, in Brain (PMID 29606029)
- Alendronate inhibits the reaction [the compound results in decreased memory] (PMID 30481507)
- Donepezil inhibits the reaction [the compound results in decreased memory] (PMID 30481507)
- the compound results in decreased memory (PMID 30481507)
- AKR1B1 protein promotes the reaction [the compound results in increased microglial cell proliferation], in Retina, Microglia (PMID 30682331)
- the compound results in increased microglial cell proliferation, in Retina, Microglia (PMID 30682331)
- [the compound co-treated with Dietary Fats] results in increased micturition (PMID 29526571)
- [[the compound co-treated with Dietary Fats] affects regulation of mitochondrial membrane potential] which results in increased mitochondrial depolarization, in Kidney, Mitochondria (PMID 39265716)
- [the compound co-treated with Dietary Fats] results in increased mitochondrial depolarization, in Kidney, Mitochondria (PMID 39265716)
- TERT protein inhibits the reaction [[[the compound co-treated with Dietary Fats] affects regulation of mitochondrial membrane potential] which results in increased mitochondrial depolarization], in Kidney, Mitochondria (PMID 39265716)
- TERT protein inhibits the reaction [[the compound co-treated with Dietary Fats] results in increased mitochondrial depolarization], in Kidney, Mitochondria (PMID 39265716)
- Metformin inhibits the reaction [[the compound co-treated with Dietary Fats] results in decreased mitochondrion organization], in Epididymis, Adipose Tissue, White, Adipocytes (PMID 37337224)
- [the compound co-treated with Dietary Fats] results in decreased mitochondrion organization, in Epididymis, Adipose Tissue, White, Adipocytes (PMID 37337224)
- tianhuang inhibits the reaction [[the compound co-treated with Dietary Fats] results in decreased mitochondrion organization], in Epididymis, Adipose Tissue, White, Adipocytes (PMID 37337224)
- Chlorpyrifos promotes the reaction [the compound affects monocyte homeostasis], in Blood (PMID 33524429)
- the compound affects monocyte homeostasis, in Blood (PMID 33524429)
- decursin inhibits the reaction [the compound results in decreased NADH dehydrogenase activity], in Ganglia, Spinal, Neurons, Mitochondria (PMID 39299373)
- the compound results in decreased NADH dehydrogenase activity, in Ganglia, Spinal, Neurons, Mitochondria (PMID 39299373)
- [the compound co-treated with Dietary Fats] results in decreased NADH dehydrogenase (ubiquinone) activity, in Kidney, Mitochondria (PMID 39265716)
- TERT protein inhibits the reaction [[the compound co-treated with Dietary Fats] results in decreased NADH dehydrogenase (ubiquinone) activity], in Kidney, Mitochondria (PMID 39265716)
- scutellarin inhibits the reaction [[the compound co-treated with Dietary Fats] results in increased necrotic cell death], in Myocardium, Muscle Cells (PMID 34610774)
- [the compound co-treated with Dietary Fats] results in increased necrotic cell death, in Myocardium, Muscle Cells (PMID 34610774)
- [Dietary Fats co-treated with the compound] results in increased negative regulation of fatty acid beta-oxidation, in Kidney (PMID 29988851)
- Glucagon analog inhibits the reaction [[Dietary Fats co-treated with the compound] results in increased negative regulation of fatty acid beta-oxidation], in Kidney (PMID 29988851)
- Diethylhexyl Phthalate promotes the reaction [the compound results in increased negative regulation of glucokinase activity], in Liver (PMID 31606821)
- the compound results in increased negative regulation of glucokinase activity, in Liver (PMID 31606821)
- Resveratrol inhibits the reaction [the compound results in increased negative regulation of glutathione biosynthetic process], in Eye, Retina (PMID 39719253)
- SIRT1 protein promotes the reaction [Resveratrol inhibits the reaction [the compound results in increased negative regulation of glutathione biosynthetic process]], in Eye, Retina (PMID 39719253)
- the compound results in increased negative regulation of glutathione biosynthetic process, in Eye, Retina (PMID 39719253)
- Dibutyl Phthalate promotes the reaction [[the compound co-treated with Dietary Fats] results in increased negative regulation of insulin receptor signaling pathway], in Pancreas (PMID 29526571)
- L 783281 inhibits the reaction [[the compound co-treated with Dietary Fats] results in increased negative regulation of insulin receptor signaling pathway], in Pancreas (PMID 29526571)
- [the compound co-treated with Dietary Fats] results in increased negative regulation of insulin receptor signaling pathway, in Pancreas (PMID 29526571)
- [Dietary Fats co-treated with the compound] results in increased negative regulation of low-density lipoprotein particle clearance, in Liver (PMID 30129056)
- Diethylhexyl Phthalate promotes the reaction [the compound results in increased negative regulation of low-density lipoprotein particle clearance], in Blood, Serum (PMID 31606821)
- nuciferine inhibits the reaction [[Dietary Fats co-treated with the compound] results in increased negative regulation of low-density lipoprotein particle clearance], in Liver (PMID 30129056)
- the compound results in increased negative regulation of low-density lipoprotein particle clearance, in Blood, Serum (PMID 31606821)
- Dibutyl Phthalate promotes the reaction [[the compound co-treated with Dietary Fats] results in increased negative regulation of phosphatidylinositol 3-kinase signaling], in Pancreas (PMID 29526571)
- L 783281 inhibits the reaction [[the compound co-treated with Dietary Fats] results in increased negative regulation of phosphatidylinositol 3-kinase signaling], in Pancreas (PMID 29526571)
- [the compound co-treated with Dietary Fats] results in increased negative regulation of phosphatidylinositol 3-kinase signaling, in Pancreas (PMID 29526571)
- [Dietary Fats co-treated with the compound] results in increased negative regulation of superoxide dismutase activity, in Kidney (PMID 29988851)

Compound: Streptozocin (MeSH D013311)
